Enolase-related protein 1/2 (ERR1, YOR393W, UniProt Q12007); also called 2-phospho-D-glycerate hydro-lyase, 2-phosphoglycerate dehydratase

Organism: Saccharomyces cerevisiae S288C
EC: 4.2.1.11
General function: Involved in magnesium ion binding
Specific function: 2-phospho-D-glycerate = phosphoenolpyruvate + H(2)O

Pathways:
Glycolysis / Gluconeogenesis (ec00010); Methane metabolism (ec00680)

Metabolites:
Phosphoenolpyruvic acid; 2-phospho-D-glyceric acid; water; 2-phospho-d-glycerate

Gene Ontology:
Component: phosphopyruvate hydratase complex; macromolecular complex; protein complex
Function: ion binding; cation binding; metal ion binding; magnesium ion binding; carbon-oxygen lyase activity; hydro-lyase activity; catalytic activity; lyase activity; binding; phosphopyruvate hydratase activity
Process: small molecule metabolic process; alcohol metabolic process; monosaccharide metabolic process; hexose metabolic process; glucose metabolic process; metabolic process; glucose catabolic process; glycolysis

References:
PMID 9169874, PMID 9169875, PMID 7785338